# probable transcriptional regulator (PA3689); also called yhdM

Organism: Pseudomonas aeruginosa PAO1
Location: Cytoplasmic
General function: regulation of transcription, DNA-templated, positive regulation of transcription, DNA-templated
Specific function: DNA binding, sequence-specific DNA binding transcription factor activity, metal ion binding

## Gene Ontology
Function: DNA binding; sequence-specific DNA binding transcription factor activity; metal ion binding
Process: regulation of transcription, DNA-templated; positive regulation of transcription, DNA-templated